MNXR202753: reaction in the MetaNetX namespace

Reaction: 2-Dehydro-D-glucose + H2O2 + L-tyrosine = N-(1-deoxy-beta-D-fructopyranos-1-yl)-L-tyrosine + O2 + H2O
Mass and charge balanced.

The same reaction in each source database:
- Rhea 77843: N-(1-deoxy-beta-D-fructopyranos-1-yl)-L-tyrosine + O2 + H2O = 2-dehydro-D-glucose + L-tyrosine + H2O2
